Type: microRNA
Organism: Homo sapiens

Curated causal relations that act on it:
- MYC (Myc proto-oncogene protein) represses the expression of [this microRNA] by transcriptional regulation.
  Evidence (PMID 19219026; Homo sapiens): Here we report that the c-Myc (hereafter referred to as Myc) oncogenic transcription factor, which is known to regulate microRNAs and stimulate cell proliferation, transcriptionally represses [this microRNA] and miR-23b, resulting in greater expression of their target protein, mitochondrial glutaminase, in human P-493 B lymphoma cells and PC3 prostate cancer cells.

Regulated entity: miR-23a
Identifier: URS00001CC864_9606